BSCL2 (Berardinelli-Seip congenital lipodystrophy 2 (seipin))
Signalling relations curated in SPIKE. Organism: Homo sapiens.

- Interacts with: FAABTP (IP) [PMID 16189514]; USE1 (Y2H) [PMID 16189514]